Pathway: L-lysine biosynthesis via DAP pathway
Organism: Neisseria gonorrhoeae (strain ATCC 700825 / FA 1090)

Class: Amino-acid biosynthesis

Sub-pathway: (S)-tetrahydrodipicolinate from L-aspartate
Step 3 of 4: 4-hydroxy-tetrahydrodipicolinate synthase, gene dapA (NGO_0947), UniProt Q5F849, EC 4.3.3.7
  L-aspartate 4-semialdehyde + pyruvate = (2S,4S)-4-hydroxy-2,3,4,5-tetrahydrodipicolinate + H2O + H(+) [RHEA:34171]
  Location: Cytoplasm
  Function: Catalyzes the condensation of (S)-aspartate-beta-semialdehyde [(S)-ASA] and pyruvate to 4-hydroxy-tetrahydrodipicolinate (HTPA).
  Evidence for the pathway: by sequence model
Step 4 of 4: 4-hydroxy-tetrahydrodipicolinate reductase, gene dapB (NGO_1781), UniProt Q5F5Y7, EC 1.17.1.8
  (S)-2,3,4,5-tetrahydrodipicolinate + NAD(+) + H2O = (2S,4S)-4-hydroxy-2,3,4,5-tetrahydrodipicolinate + NADH + H(+) [RHEA:35323]
  (S)-2,3,4,5-tetrahydrodipicolinate + NADP(+) + H2O = (2S,4S)-4-hydroxy-2,3,4,5-tetrahydrodipicolinate + NADPH + H(+) [RHEA:35331]
  Location: Cytoplasm
  Evidence for the pathway: by sequence model

Sub-pathway: LL-2,6-diaminopimelate from (S)-tetrahydrodipicolinate (succinylase route)
Step 1 of 3: 2,3,4,5-tetrahydropyridine-2,6-dicarboxylate N-succinyltransferase, gene dapD (NGO_1667), UniProt Q5F695, EC 2.3.1.117
  (S)-2,3,4,5-tetrahydrodipicolinate + succinyl-CoA + H2O = (S)-2-succinylamino-6-oxoheptanedioate + CoA [RHEA:17325]
  Location: Cytoplasm
  Evidence for the pathway: by sequence model
Step 3 of 3: Succinyl-diaminopimelate desuccinylase, gene dapE (NGO_0991), UniProt Q5F812, EC 3.5.1.18
  N-succinyl-(2S,6S)-2,6-diaminopimelate + H2O = (2S,6S)-2,6-diaminopimelate + succinate [RHEA:22608]
  Cofactors: Zn(2+), Co(2+)
  Function: Catalyzes the hydrolysis of N-succinyl-L,L-diaminopimelic acid (SDAP), forming succinate and LL-2,6-diaminopimelate (DAP), an intermediate involved in the bacterial biosynthesis of lysine and meso-diaminopimelic acid, an essential component of bacterial cell walls.
  Evidence for the pathway: by sequence model
